znf6 (ZFIN:ZDB-GENE-990415-282)
Organism: Danio rerio
Type: Gene Ontology causal activity model

Annotated activities:
- znf6 has DNA binding [sequence similarity: PMID 9491611]